A KEGG ortholog group

Reactions catalysed:
ATP + Nicotinamide D-ribonucleotide <=> Diphosphate + NAD+ (R00137)
ATP + Nicotinate D-ribonucleotide <=> Diphosphate + Deamino-NAD+ (R03005)

Pathways:
Nicotinate and nicotinamide metabolism (map00760)
Metabolic pathways (map01100)
Biosynthesis of cofactors (map01240)

Modules:
NAD biosynthesis, aspartate => quinolinate => NAD (M00115)
NAD biosynthesis, tryptophan => quinolinate => NAD (M00912)

Diseases:
Leber congenital amaurosis (H00837)
Spondyloepiphyseal dysplasia, sensorineural hearing loss, impaired intellectual development, and Leber congenital amaurosis (H02950)

Functional classification:
Enzymes > 2. Transferases > 2.7  Transferring phosphorus-containing groups > 2.7.7  Nucleotidyltransferases > 2.7.7.1  nicotinamide-nucleotide adenylyltransferase
Enzymes > 2. Transferases > 2.7  Transferring phosphorus-containing groups > 2.7.7  Nucleotidyltransferases > 2.7.7.18  nicotinate-nucleotide adenylyltransferase

The ortholog described above: nicotinamide mononucleotide adenylyltransferase
KEGG ortholog K06210
Symbol: NMNAT
EC: 2.7.7.1, 2.7.7.18

Genes in model organisms:
Homo sapiens (human): NMNAT2, NMNAT3, NMNAT1
Mus musculus (house mouse): Nmnat2, Nmnat1, Nmnat3
Drosophila melanogaster (fruit fly): Nmnat
Caenorhabditis elegans (nematode): nmat-2, nmat-1
Saccharomyces cerevisiae (budding yeast): NMA2, NMA1
Arabidopsis thaliana (thale cress): NMNAT
Rattus norvegicus (rat): Nmnat2, Nmnat1, Nmnat3
Danio rerio (zebrafish): nmnat2, nmnat1
Schizosaccharomyces pombe (fission yeast): SPOM_SPAC806.06C
Oryza sativa japonica (Japanese rice): OsJ_08854

Cross-references:
GO: 0000309 0004515

References:
Emanuelli M et al. Molecular cloning, chromosomal localization, tissue mRNA levels, bacterial expression, and enzymatic properties of human NMN adenylyltransferase. J Biol Chem 276:406-12 (2001) doi:10.1074/jbc.M008700200
Lau C et al. The NMN/NaMN adenylyltransferase (NMNAT) protein family. Front Biosci 14:410-31 (2009) doi:10.2741/3252
